siroheme biosynthesis in Acinetobacter baylyi ADP1
Subsystem of OptFlux repository model iAbaylyiV4, a genome-scale metabolic model of Acinetobacter baylyi ADP1. It holds 2 reactions and 1 gene.
The model file names no subsystems; reactions are grouped by the subsystem or pathway that their identifiers have in BiGG, VMH, KEGG or MetaCyc, so a group may be only a fragment of its pathway.

reaction | equation | compartment | EC | gene rule | PMID
precorrin-2 oxidase | nad + dihydrosirohydrochlorin → sirohydrochlorin + nadh | cytosol | - | cysG [ACIAD2934] | -
sirohydrochlorin ferrochelatase | sirohydrochlorin + fe+2 → 2 h+ + siroheme | cytosol | - | cysG [ACIAD2934] | -